MANEAL (mannosidase, endo-alpha-like)
Signalling relations curated in SPIKE. Organism: Homo sapiens.

- Upstream: MYC activates (+) MANEAL by transcription regulation. MYC putative target genes [Zeller 2006, PMID 17093053]